Curated chemical-gene interactions, Comparative Toxicogenomics Database
Organism: Bos taurus

Effects on cell and tissue processes:
- the compound results in decreased protein denaturation, in Cell-Free System (PMID 32169436)

Compound: rapanone (MeSH C054611)
